Pathway: dUMP biosynthesis
Organism: Beijerinckia indica subsp. indica (strain ATCC 9039 / DSM 1715 / NCIMB 8712)

Class: Pyrimidine metabolism

Sub-pathway: dUMP from dCTP (dUTP route)
Step 2 of 2: Deoxyuridine 5'-triphosphate nucleotidohydrolase, gene dut (Bind_2911), UniProt B2IKJ9, EC 3.6.1.23
  dUTP + H2O = dUMP + diphosphate + H(+) [RHEA:10248]
  Cofactors: Mg(2+)
  Evidence for the pathway: by sequence model
